Atenolol
Homo sapiens, Comparative Toxicogenomics Database, MeSH D001262

Atenolol results in decreased expression of protein:
- AGT, REN (PMID 14639093)
- APOA1, APOA2 (PMID 2193493)
- B2M (PMID 2656332)
- NPPA (PMID 12866806)

Atenolol results in increased expression of mRNA:
- CLEC2B, SLCO4C1, SNORA49, SNRPN, TXN (PMID 19915711)

Atenolol results in decreased activity of protein:
- ABCB11 (PMID 24014644)
- ADRB1 (PMID 1389726)
- REN (PMID 18957387)

Atenolol results in increased expression of protein:
- ADRB2 (PMID 6093157)
- APOB (PMID 2193493)
- NPPB (PMID 18192850)

Atenolol results in decreased expression of mRNA:
- FKBP5, SLC6A8 (PMID 19915711)
- SLC19A1 (PMID 19616087)

Atenolol binds to protein:
- ADRB1 (PMID 10372227)

Atenolol results in increased expression of:
- APOB (PMID 1928808)

Atenolol results in increased activity of protein:
- RYR2 (PMID 12743001)

Interactions in context:
- Atenolol inhibits the reaction [ABCB11 protein results in increased transport of Taurocholic Acid] (PMID 24014644)
- ADRA2A gene SNP affects the susceptibility to Atenolol (PMID 15614026)
- ADRB1 protein polymorphism affects the susceptibility to Atenolol (PMID 22192668)
- Atenolol binds to and results in decreased activity of ADRB1 protein (PMID 12022239, 14730417, 8102213)
- [Atenolol binds to and results in decreased activity of ADRB1 protein] inhibits the reaction [Nicotine results in increased expression of PTGS2 protein] (PMID 17003101)
- [Atenolol binds to and results in decreased activity of ADRB1 protein] inhibits the reaction [Nicotine results in increased phosphorylation of MAPK1 protein] (PMID 17003101)
- [Atenolol binds to and results in decreased activity of ADRB1 protein] inhibits the reaction [Nicotine results in increased phosphorylation of MAPK3 protein] (PMID 17003101)
- [Atenolol binds to and results in decreased activity of ADRB1 protein] which results in decreased abundance of Cyclic AMP (PMID 14730417)
- [Atenolol binds to and results in decreased activity of ADRB1 protein] which results in decreased susceptibility to Nicotine (PMID 17003101, 17369603)
- [Atenolol co-treated with ADRB1] results in increased abundance of Cyclic AMP (PMID 12761341)
- Atenolol inhibits the reaction [[CGP 12177 binds to ADRB1 protein] which results in increased abundance of Cyclic AMP] (PMID 15060759)
- Atenolol inhibits the reaction [CGP 12177 results in increased activity of ADRB1 protein] (PMID 12761341)
- Atenolol inhibits the reaction [cyanopindolol binds to ADRB1 protein] (PMID 14730417)
- Atenolol inhibits the reaction [Isoproterenol results in increased activity of ADRB1 protein] (PMID 12761341)
- [Atenolol binds to ADRB2 protein] which results in increased abundance of Cyclic AMP (PMID 17925438)
- [Atenolol binds to ADRB2 protein] which results in increased phosphorylation of MAPK1 protein (PMID 17925438)
- [Atenolol binds to ADRB2 protein] which results in increased phosphorylation of MAPK3 protein (PMID 17925438)
- Atenolol binds to and results in decreased activity of ADRB2 protein (PMID 14730417)
- [Atenolol binds to and results in decreased activity of ADRB2 protein] which results in decreased abundance of Cyclic AMP (PMID 14730417)
- Atenolol inhibits the reaction [Albuterol binds to and results in increased activity of ADRB2 protein] (PMID 12920204)
- Atenolol inhibits the reaction [[Albuterol binds to and results in increased activity of ADRB2 protein] which results in increased abundance of Cyclic AMP] (PMID 12920204)
- Atenolol inhibits the reaction [cyanopindolol binds to ADRB2 protein] (PMID 14730417)
- Atenolol inhibits the reaction [Epinephrine binds to and results in increased activity of ADRB2 protein] (PMID 12920204)
- Atenolol inhibits the reaction [[Epinephrine binds to and results in increased activity of ADRB2 protein] which results in increased abundance of Cyclic AMP] (PMID 12920204)
- Atenolol inhibits the reaction [Isoproterenol binds to and results in increased activity of ADRB2 protein] (PMID 12920204)
- Atenolol inhibits the reaction [[Isoproterenol binds to and results in increased activity of ADRB2 protein] which results in increased abundance of Cyclic AMP] (PMID 12920204)
- Atenolol inhibits the reaction [Terbutaline binds to and results in increased activity of ADRB2 protein] (PMID 12920204)
- Atenolol inhibits the reaction [[Terbutaline binds to and results in increased activity of ADRB2 protein] which results in increased abundance of Cyclic AMP] (PMID 12920204)
- Atenolol inhibits the reaction [cyanopindolol binds to ADRB3 protein] (PMID 14730417)
- AGT gene SNP affects the susceptibility to Atenolol (PMID 14700505)
- Atenolol inhibits the reaction [4-(N-methyl-N-nitrosamino)-1-(3-pyridyl)-1-butanone results in increased phosphorylation of ATF1 protein] (PMID 16671086)
- BDKRB2 exon polymorphism affects the susceptibility to Atenolol (PMID 12640257)
- CACNA1C gene polymorphism results in increased susceptibility to Atenolol (PMID 20031608)
- Atenolol inhibits the reaction [Epinephrine results in increased activity of CASP3 protein] (PMID 10728402)
- Atenolol inhibits the reaction [4-(N-methyl-N-nitrosamino)-1-(3-pyridyl)-1-butanone results in increased phosphorylation of CREB1 protein] (PMID 16671086)
- EDN1 gene polymorphism affects the susceptibility to Atenolol (PMID 15188945)
- Atenolol inhibits the reaction [4-(N-methyl-N-nitrosamino)-1-(3-pyridyl)-1-butanone results in increased phosphorylation of EGFR protein] (PMID 16671086)
- Atenolol inhibits the reaction [Epinephrine results in increased expression of FAS protein] (PMID 10728402)
- Atenolol inhibits the reaction [Epinephrine results in increased expression of FASLG protein] (PMID 10728402)
- Atenolol promotes the reaction [FKBP1B protein binds to RYR2 protein] (PMID 12743001)
- Atenolol inhibits the reaction [Terbutaline results in increased expression of INS protein] (PMID 12795776)
- KCNJ2 gene affects the susceptibility to Atenolol (PMID 15028050)
- KCNQ1 gene affects the susceptibility to Atenolol (PMID 15028050)
- LIPC gene SNP affects the susceptibility to and affects the metabolism of Atenolol (PMID 23536766)
- Atenolol inhibits the reaction [4-(N-methyl-N-nitrosamino)-1-(3-pyridyl)-1-butanone results in increased phosphorylation of MAPK1 protein] (PMID 16671086)
- Atenolol inhibits the reaction [4-(N-methyl-N-nitrosamino)-1-(3-pyridyl)-1-butanone results in increased phosphorylation of MAPK3 protein] (PMID 16671086)
- PLA2G4C gene SNP affects the susceptibility to and affects the metabolism of Atenolol (PMID 23536766)
- [aliskiren co-treated with Atenolol] results in decreased activity of REN protein (PMID 18957387)
- [Dexamethasone co-treated with Nifedipine co-treated with Atenolol co-treated with Antihypertensive Agents] results in increased secretion of REN protein (PMID 3142437)
- Atenolol inhibits the reaction [SLC22A1 protein results in increased uptake of 1-Methyl-4-phenylpyridinium] (PMID 21641380)
- Atenolol inhibits the reaction [Epinephrine results in increased activity of SOD1 protein] (PMID 11163531)
- Atenolol inhibits the reaction [Epinephrine results in increased activity of SOD2 protein] (PMID 11163531)

Effects on cell and tissue processes:
- Atenolol inhibits the reaction [Epinephrine results in increased apoptotic DNA fragmentation], in Coronary Vessels, Endothelial Cells, Cells, Cultured (PMID 10728402)
- Atenolol inhibits the reaction [Epinephrine results in increased apoptotic process], in Coronary Vessels, Endothelial Cells, Cells, Cultured (PMID 10728402)
- Atenolol results in decreased cardiac muscle cell contraction, in Induced Pluripotent Stem Cells, Myocytes, Cardiac (PMID 25538221)
- Atenolol inhibits the reaction [Terbutaline results in increased cardiac muscle contraction], in Heart (PMID 2562936)
- [Atenolol binds to and results in decreased activity of ADRB1 protein] inhibits the reaction [Nicotine results in increased cell population proliferation], in HT29 Cells (PMID 17498763)
- Atenolol inhibits the reaction [Epinephrine results in increased membrane lipid catabolic process], in Coronary Vessels, Endothelial Cells, Cells, Cultured (PMID 10728402)
- Atenolol affects regulation of blood pressure, in Cardiovascular System (PMID 101223, 113217, 12195121)
- Atenolol affects the reaction [Terbutaline results in increased regulation of blood pressure], in Cardiovascular System (PMID 12795776)
- [Atenolol co-treated with aliskiren] results in decreased regulation of blood pressure, in Cardiovascular System (PMID 18957387)
- [Atenolol co-treated with Chlorthalidone] results in decreased regulation of blood pressure, in Cardiovascular System (PMID 1634645)
- Atenolol results in decreased regulation of blood pressure, in Cardiovascular System (PMID 10424315, 11023935, 11451215)
- Atenolol results in decreased regulation of blood pressure, in Blood Vessels (PMID 1928808, 6125096, 9118169)
- [Chlorthalidone co-treated with Atenolol] affects regulation of blood pressure, in Cardiovascular System (PMID 2148148)
- [Dexamethasone co-treated with Nifedipine co-treated with Atenolol co-treated with Antihypertensive Agents] results in decreased regulation of blood pressure, in Cardiovascular System (PMID 3142437)
- Hydrochlorothiazide promotes the reaction [Atenolol results in decreased regulation of blood pressure], in Cardiovascular System (PMID 2442551, 6367371, 6753891)
- Indomethacin inhibits the reaction [Atenolol results in decreased regulation of blood pressure], in Cardiovascular System (PMID 3429061)
- [Nifedipine co-treated with Atenolol] results in decreased regulation of blood pressure, in Blood Vessels (PMID 6354228)
- Atenolol affects regulation of heart rate, in Cardiovascular System (PMID 1982857)
- [Atenolol co-treated with Verapamil] results in decreased regulation of heart rate, in Heart (PMID 2897903)
- Atenolol inhibits the reaction [Isoproterenol results in increased regulation of heart rate], in Heart (PMID 2169833)
- Atenolol inhibits the reaction [peptide histidine valine 42 results in increased regulation of heart rate], in Cardiovascular System (PMID 2171046)
- Atenolol inhibits the reaction [Terbutaline results in increased regulation of heart rate], in Heart (PMID 12795776, 2562936)
- Atenolol results in decreased regulation of heart rate, in Heart (PMID 10424315, 1582188, 1676392)
- Atenolol results in decreased regulation of heart rate, in Cardiovascular System (PMID 101223, 12195121, 1418836)
- [Fingolimod Hydrochloride co-treated with Atenolol] results in decreased regulation of heart rate, in Cardiovascular System (PMID 18196225)
- Nizatidine promotes the reaction [Atenolol results in decreased regulation of heart rate], in Heart (PMID 1676392)
- Atenolol results in increased vasoconstriction, in Blood Vessels (PMID 2897903)
